MIBiG BGC0001201: eremophilene

Organism: Sorangium cellulosum So ce56 (NCBI taxon 448385)
Biosynthetic class: terpene
Locus: AM746676.1, positions 11915725-11918015
Annotation: completeness unknown, quality questionable.

Compounds
eremophilene: C15H24, 204.1878 Da; SMILES C[C@@H]1CCC=C2CC[C@@H](C[C@@]12C)C(C)=C; database ids npatlas:NPA09636

Genes, in cluster order
cypA8 (sce8551, CAN98721.1; 412 aa, + strand): Cytochrome P450 CYP264B1. predicted role: biosynthetic, additional; domains p450; EC 1.14.-.-
geoA (sce8552, CAN98722.1; 329 aa, + strand): putative terpene cyclase. predicted role: biosynthetic; domains Terpene_synth_C

References: PMID 25504914